Relations of Homo sapiens SEPHS2 in PathBank, through Pathway Commons
Pathway Commons derived these pairs by rule from the database's reactions. Any PMIDs belong to those reactions, and may not test the pair.

SEPHS2 catalyses a step that follows the step catalysed by AARS1; AARS2; ACSS1; ACSS2; ADSL; AMPD1; APRT; ASNS; ASS1; CARS1; DARS1; EARS2; ENPP1; EPRS1; FARSA; FARSB; GARS1; GMPS; HARS1; HARS2; IARS1; KARS1; LARS1; NADSYN1; NARS1.
SEPHS2 catalyses a step that follows the step catalysed by NUDT5; PDE4D; PRPS1L1; QARS1; RARS1; RARS2; SARS1; TARS1; TPK1; VARS1; WARS1; WARS2; YARS1.
SEPHS2 catalyses a step that precedes the step catalysed by ADSL; AK1; AMPD1 [PMID 1429593, 9857047, 15534230]; APRT; ASNS; DARS1; ENPP1; EPRS1; NARS1; PRPS1L1.